Reaction catalysed:
- androsterone + NADP(+) = 5alpha-androstan-3,17-dione + NADPH + H(+)
- androsterone + NAD(+) = 5alpha-androstan-3,17-dione + NADH + H(+)
Rhea reactions: androsterone + NADP(+) = 5alpha-androstan-3,17-dione + NADPH + H(+) (RHEA:20377); androsterone + NAD(+) = 5alpha-androstan-3,17-dione + NADH + H(+) (RHEA:20381)
Pathways recorded on its proteins:
- Steroid metabolism (9)
- Cofactor metabolism; retinol metabolism (6)

Swiss-Prot proteins (25 in 7 organisms):
- Bos taurus (Bovine): AKR1C4 (P52898), DHRS9 (Q8HYR6), HSD17B6 (Q3T001), RDH5 (Q27979)
- Homo sapiens (Human): AKR1C1 (Q04828), AKR1C2 (P52895), AKR1C4 (P17516), DHRS9 (Q9BPW9), HSD17B6 (O14756), RDH16 (O75452), RDH5 (Q92781)
- Macaca fascicularis (Crab-eating macaque) (Cynomolgus monkey): AKR1C1 (Q95JH7), AKR1C4 (Q95JH5)
- Macaca fuscata fuscata (Japanese macaque): AKR1C1 (Q95JH6), AKR1C4 (Q95JH4)
- Mus musculus (Mouse): Akr1c21 (Q91WR5), Dhrs9 (Q58NB6), Hsd17b6 (Q9R092), Rdh16 (O54909), Rdh5 (O55240)
- Pongo abelii (Sumatran orangutan) (Pongo pygmaeus abelii): AKR1C1 (Q5REQ0)
- Rattus norvegicus (Rat): Akr1c21 (Q6AYQ2), Dhrs9 (Q8VD48), Hsd17b6 (O54753), Rdh16 (P50170)

This is EC 1.1.1.209, 3(or 17)alpha-hydroxysteroid dehydrogenase.
Class: Oxidoreductases (EC 1.-.-.-) > Acting on the CH-OH group of donors (EC 1.1.-.-) > With NAD(+) or NADP(+) as acceptor (EC 1.1.1.-)
Comments:
- Acts on the 3alpha-hydroxy group of androgens of the 5alpha-androstane series; and also, more slowly, on the 17alpha-hydroxyl group of both androgenic and estrogenic substrates (cf. EC 1.1.1.51).
